# 21,22-Diprenylpaxilline
KEGG compound C20561

Properties
  Formula: C37H49NO4
  Exact mass: 571.3662
  Mol weight: 571.79

Reactions
  Paxilline + 2 Dimethylallyl diphosphate <=> 21,22-Diprenylpaxilline + 2 Diphosphate (R10360)

Pathways
  Indole diterpene alkaloid biosynthesis (map00403)
  Biosynthesis of secondary metabolites (map01110)

Cross-references
  PubChem: 172232298
